Proposed signaling pathway for root avoidance responses to UV-B irradiance
UV-B Induced Generation of Reactive Oxygen Species Promotes Formation of BFA-Induced Compartments in Cells of Arabidopsis Root Apices. Ken Yokawa, et al. Front Plant Sci. 2015;6:1162. PMC4710705, F7

Proposed signaling pathway for root avoidance responses to UV-B irradiance. The left-hand side of the scheme depicts the UV-B-specific receptor-dependent signaling pathway (‘slow biochemical and physiological response’). The right-hand side shows ROS-driven speeding-up of the endocytic vesicle recycling and polar auxin transport (‘rapid response’) leading to the escape phototropism.
